A mathematical model (Homo sapiens)

Compartments: compartment (size 1)

Species
- APC: initial 2e-09; NCIT:C102826
- APC:Va: symbol APC_Va; initial 0; NCIT:C91335; NCIT:C102826
- Va: initial 2e-08; NCIT:C91335
- Va_i_506: initial 0; NCIT:C91335
- Va_i_306: initial 0; NCIT:C91335
- APC:Va_i_506: symbol APC_Va_i_506; initial 0; NCIT:C102826; NCIT:C91335
- APC:Va_i_306: symbol APC_Va_i_306; initial 0; NCIT:C102826; NCIT:C91335
- Va_i_306/506: symbol Va_i_306_506; initial 0; NCIT:C91335
- Va_1-306:Va_LC: symbol Va_1_306_Va_LC; initial 0; NCIT:C91335
- Va_307-506: symbol Va_307_506; initial 0; NCIT:C91335
- Va_507-679/709: symbol Va_507_679_709; initial 0; NCIT:C91335
- APC:Va_1-306:Va_LC: symbol APC_Va_1_306_Va_LC; initial 0; NCIT:C102826; NCIT:C91335
- Xa: initial 0; NCIT:C98727
- Xa:Va: symbol Xa_Va; initial 0; NCIT:C91335; NCIT:C98727
- Xa:Va_i_506: symbol Xa_Va_i_506; initial 0; NCIT:C98727; NCIT:C91335
- Xa:Va_i_306/506: symbol Xa_Va_i_306_506; initial 0; NCIT:C98727; NCIT:C91335
- Xa:Va_i_306: symbol Xa_Va_i_306; initial 0; NCIT:C91335; NCIT:C98727
- Va_307-679/709: symbol Va_307_679_709; initial 0; NCIT:C91335
- PT: initial 0; NCIT:C82273
- Va:PT: symbol Va_PT; initial 0; NCIT:C82273; NCIT:C91335
- Xa:Va:PT: symbol Xa_Va_PT; initial 0; NCIT:C91335; NCIT:C98727; NCIT:C82273
- Xa:Va_i_506:PT: symbol Xa_Va_i_506_PT; initial 0; NCIT:C98727; NCIT:C82273; NCIT:C91335
- Xa:Va_i_306:PT: symbol Xa_Va_i_306_PT; initial 0; NCIT:C82273; NCIT:C98727; NCIT:C91335
- Xa:Va_i_306/506:PT: symbol Xa_Va_i_306_506_PT; initial 0; NCIT:C98727; NCIT:C91335; NCIT:C82273

Reactions
1. R01: APC + Va <=> APC:Va
   rate = compartment * (R01_kon * APC * Va - R01_koff * APC_Va)
2. R02: APC:Va => APC + Va_i_506
   rate = compartment * R02_kcat * APC_Va
3. R03: APC:Va => APC + Va_i_306
   rate = compartment * R03_kcat * APC_Va
4. R04: APC + Va_i_506 <=> APC:Va_i_506
   rate = compartment * (R04_kon * APC * Va_i_506 - R04_koff * APC_Va_i_506)
5. R05: APC + Va_i_306 <=> APC:Va_i_306
   rate = compartment * (R05_kon * APC * Va_i_306 - R05_koff * APC_Va_i_306)
6. R06: APC:Va_i_506 => APC + Va_i_306/506
   rate = compartment * R06_kcat * APC_Va_i_506
7. R07: APC:Va_i_306 => APC + Va_i_306/506
   rate = compartment * R07_kcat * APC_Va_i_306
8. R08: Va_i_306 => Va_1-306:Va_LC + Va_307-679/709
   rate = compartment * R08_kdis * Va_i_306
9. R09: Va_i_306/506 => Va_1-306:Va_LC + Va_307-506 + Va_507-679/709
   rate = compartment * R09_kdis * Va_i_306_506
10. R10: APC + Va_1-306:Va_LC <=> APC:Va_1-306:Va_LC
   rate = compartment * (R10_kon * APC * Va_1_306_Va_LC - R10_koff * APC_Va_1_306_Va_LC)
11. R11: Xa + Va <=> Xa:Va
   rate = compartment * (R11_kon * Xa * Va - R11_koff * Xa_Va)
12. R12: Xa + Va_i_506 <=> Xa:Va_i_506
   rate = compartment * (R12_kon * Xa * Va_i_506 - R12_koff * Xa_Va_i_506)
13. R13: Xa + Va_i_306 <=> Xa:Va_i_306
   rate = compartment * (R13_kon * Xa * Va_i_306 - R13_koff * Xa_Va_i_306)
14. R14: Xa + Va_i_306/506 <=> Xa:Va_i_306/506
   rate = compartment * (R14_kon * Xa * Va_i_306_506 - R14_koff * Xa_Va_i_306_506)
15. R15: Xa:Va_i_306 => Xa + Va_1-306:Va_LC + Va_307-679/709
   rate = compartment * R15_kdis * Xa_Va_i_306
16. R16: Xa:Va_i_306/506 => Xa + Va_1-306:Va_LC + Va_307-506 + Va_507-679/709
   rate = compartment * R16_kdis * Xa_Va_i_306_506
17. R17: Va + PT <=> Va:PT
   rate = compartment * (R17_kon * Va * PT - R17_koff * Va_PT)
18. R19: Xa:Va + PT <=> Xa:Va:PT
   rate = compartment * (R19_kon * Xa_Va * PT - R19_koff * Xa_Va_PT)
19. R20: Xa:Va_i_506 + PT <=> Xa:Va_i_506:PT
   rate = compartment * (R20_kon * Xa_Va_i_506 * PT - R20_koff * Xa_Va_i_506_PT)
20. R21: Xa:Va_i_306 + PT <=> Xa:Va_i_306:PT
   rate = compartment * (R21_kon * Xa_Va_i_306 * PT - R21_koff * Xa_Va_i_306_PT)
21. R22: Xa:Va_i_306/506 + PT <=> Xa:Va_i_306/506:PT
   rate = compartment * (R22_kon * Xa_Va_i_306_506 * PT - R22_kon * Xa_Va_i_306_506_PT)
22. R23: Xa:Va_i_306:PT => Xa + Va_1-306:Va_LC + Va_307-679/709 + PT
   rate = compartment * R23_dis * Xa_Va_i_306_PT
23. R24: Xa:Va_i_306/506:PT => Xa + PT + Va_1-306:Va_LC + Va_307-506 + Va_507-679/709
   rate = compartment * R24_dis * Xa_Va_i_306_506_PT

Rules and equations
- time_minutes = time / 60
- Curve_Va = Va / Metabolite_2
- param_for_curve_va_i_506_normalise = {5.9e-09 if Metabolite_19 < 3e-07; otherwise {1.08e-07 if Metabolite_19 < 6e-07; otherwise 2.01e-07}}
- Curve_va_i_506 = Va_i_506 / param_for_curve_va_i_506_normalise

Parameters
R01_koff = 0.7; R01_kon = 1e+08; R02_kcat = 1; R03_kcat = 0.192; R04_koff = 0.7; R04_kon = 1e+08; R05_koff = 0.7; R05_kon = 1e+08; R06_kcat = 0.192; R07_kcat = 1; R08_kdis = 0.028; R09_kdis = 0.028
R10_koff = 0.7; R10_kon = 1e+08; R11_koff = 0.075; R11_kon = 1.5e+08; R12_koff = 0.15; R12_kon = 1.5e+08; R13_koff = 0.15; R13_kon = 1.5e+08; R14_koff = 0.15; R14_kon = 1.5e+08; R15_kdis = 0.0035; R16_kdis = 0.0035
R17_koff = 70; R17_kon = 1e+08; R19_koff = 103; R19_kon = 1e+08; R20_koff = 103; R20_kon = 1e+08; R21_koff = 103; R21_kon = 1e+08; R22_koff = 103; R22_kon = 1e+08; R23_dis = 0.0035; R24_dis = 0.0035
Metabolite_19 (Initial for Va:PT) = 0; Metabolite_2 (Initial for Va) = 2e-08; Metabolite_13 (Initial for Xa:Va) = 0

Initial assignments
- Metabolite_19 = Va_PT
- Metabolite_2 = Va
- Metabolite_13 = Xa_Va

This is Bravo2012 - Modelling blood coagulation factor Va inactivation by APC (BioModels BIOMD0000000739).

Organism: Homo sapiens
Publication: PMID 22607732
Annotated as: GO:0007596